Organism: Homo sapiens

Regulation collected from pathway and interaction resources:
- LAG3 (Lymphocyte activation gene 3 protein) inhibits [this complex] [SIGNOR; PMID 35413245]

Target: CHEBI:166824+CHEBI:53000+HLA-DOB+HLA-DRA
Identifier: complex of CHEBI:166824_CHEBI:53000_P01903_P13765